MNXR178951: TRANS-RXNAVI-26549.ce.brachyexp.TRIMETHYLSULFONIUM_TRIMETHYLSULFONIUM

Reaction: trimethylsulfonium [side 1] = trimethylsulfonium [side 2]
Mass and charge balanced. Transport between compartments.
Compounds:
- trimethylsulfonium (MNXM2438; chebi:17434), C3H9S, charge 1, SMILES C[S+](C)C

The same reaction in each source database:
- ModelSEED rxn29672 (TRANS-RXNAVI-26549.ce.brachyexp.TRIMETHYLSULFONIUM_TRIMETHYLSULFONIUM): Trimethylsulfonium [outside] = Trimethylsulfonium [inside]
